# uncharacterized protein
KEGG ortholog K09978

[Genes in model organisms]
* Escherichia coli K-12 MG1655: ydbL
* Pseudomonas aeruginosa PAO1: PA5305
